A KEGG ortholog group

[Reactions catalysed]
- Melibiose + H2O <=> D-Galactose + D-Glucose (R01101)
- Raffinose + H2O <=> D-Galactose + Sucrose (R01103)
- 3-beta-D-Galactosyl-sn-glycerol + H2O <=> D-Galactose + Glycerol (R01104)
- alpha-D-Galactosyl-(1->3)-1D-myo-inositol + H2O <=> myo-Inositol + D-Galactose (R01194)
- Epimelibiose + H2O <=> D-Mannose + D-Galactose (R01329)
- Melibiitol + H2O <=> D-Sorbitol + D-Galactose (R02926)
- alpha-D-Galactosyl-(1->4)-beta-D-galactosyl-(1->4)-beta-D-glucosyl-(1<->1)-ceramide + H2O <=> D-Galactose + Lactosylceramide (R03618)
- Stachyose + H2O <=> Raffinose + D-Galactose (R03634)
- Digalactosylceramide + H2O <=> Galactosylceramide + D-Galactose (R04019)
- Digalactosyl-diacylglycerol + H2O <=> 1,2-Diacyl-3-beta-D-galactosyl-sn-glycerol + D-Galactose (R04470)
- D-Gal alpha 1->6D-Gal alpha 1->6D-Glucose + H2O <=> D-Galactose + Melibiose (R05549)
- H2O + Globotriaosylceramide <=> D-Galactose + Lactosylceramide (R05961)
- Melibiose + H2O <=> D-Galactose + D-Glucose (R06091)
- Galabiosylceramide + H2O <=> Galactosylceramide + D-Galactose (R06094)

[Pathways]
- Galactose metabolism (map00052)
- Glycerolipid metabolism (map00561)
- Sphingolipid metabolism (map00600)
- Glycosphingolipid biosynthesis - globo and isoglobo series (map00603)
- Metabolic pathways (map01100)

[Functional classification]
- Enzymes > 3. Hydrolases > 3.2  Glycosylases > 3.2.1  Glycosidases, i.e. enzymes that hydrolyse O- and S-glycosyl compounds > 3.2.1.22  this ortholog

This ortholog is alpha-galactosidase.
KEGG ortholog K07407
Symbol: galA, rafA
EC: 3.2.1.22

[Genes in model organisms]
- Arabidopsis thaliana (thale cress): AT3G56310, AGAL2, AGAL1
- Schizosaccharomyces pombe (fission yeast): mel1
- Oryza sativa japonica (Japanese rice): 4344290, 4348984, 4348988, 9269328

[Cross-references]
- COG: COG3345
- GO: 0004557

[References]
- Kim WD et al. alpha-Galactosidase from cultured rice (Oryza sativa L. var. Nipponbare) cells. Phytochemistry 61:621-30 (2002) doi:10.1016/s0031-9422(02)00368-0
- Bauer S et al. Development and application of a suite of polysaccharide-degrading enzymes for analyzing plant cell walls. Proc Natl Acad Sci U S A 103:11417-22 (2006) doi:10.1073/pnas.0604632103
